Cacnb4 (MGI:MGI:103301)
Organism: Mus musculus
Type: Gene Ontology causal activity model

Annotated activities:
- Cacnb4 has high voltage-gated calcium channel activity [PMID 10494839]
- Cacnb4 acts causally upstream of or within synaptic transmission, glutamatergic (occurs in thalamus) [PMID 10322048]
- Cacnb4 acts causally upstream of or within not synaptic transmission, GABAergic [PMID 10322048]
- Cacnb4 acts causally upstream of or within thymus development (results in development of thymus) [PMID 5037658]
- Cacnb4 acts causally upstream of or within calcium ion transport (occurs in thalamus) [PMID 7595494]
- Cacnb4 acts causally upstream of or within gamma-aminobutyric acid signaling pathway (occurs in reticular thalamic nucleus) [PMID 7472490]
- Cacnb4 acts causally upstream of or within T cell receptor signaling pathway (occurs in T cell) [PMID 15637280]
- Cacnb4 acts causally upstream of or within Peyer's patch development (results in development of Peyer's patch) [PMID 5037658]
- Cacnb4 acts causally upstream of or within regulation of membrane potential [PMID 15637280]
- Cacnb4 acts causally upstream of or within muscle cell development [PMID 17320843]
- Cacnb4 acts causally upstream of or within not T cell differentiation (occurs in thymus; results in acquisition of features of T cell) [PMID 17028169]
- Cacnb4 acts causally upstream of or within regulation of membrane potential (occurs in thalamus) [PMID 12151514]
- Cacnb4 acts causally upstream of or within intracellular calcium ion homeostasis (occurs in T cell) [PMID 15637280]
- Cacnb4 acts causally upstream of or within neuromuscular junction development [PMID 17320843]
- Cacnb4 acts causally upstream of or within adult walking behavior [PMID 12223573]
- Cacnb4 acts causally upstream of or within neuronal action potential propagation [PMID 7261997]
- Cacnb4 acts causally upstream of or within calcium ion transport (occurs in neocortex) [PMID 7595494]
- Cacnb4 acts causally upstream of or within gamma-aminobutyric acid secretion (occurs in thalamus) [PMID 7595494]
- Cacnb4 acts causally upstream of or within gamma-aminobutyric acid signaling pathway (occurs in lateral thalamic group) [PMID 7472490]
- Cacnb4 acts causally upstream of or within calcium ion transport (occurs in cerebral cortex) [PMID 10407181]
- Cacnb4 acts causally upstream of or within gamma-aminobutyric acid secretion (occurs in neocortex) [PMID 7595494]
- Cacnb4 acts causally upstream of or within gamma-aminobutyric acid signaling pathway (occurs in neocortex) [PMID 7562514]
- Cacnb4 acts causally upstream of or within nervous system process [PMID 9293489]
- Cacnb4 acts causally upstream of or within cAMP metabolic process (occurs in thalamus) [PMID 7595494]
- Cacnb4 acts causally upstream of or within spleen development (results in development of spleen) [PMID 5037658]
- Cacnb4 acts causally upstream of or within detection of light stimulus involved in visual perception [PMID 16636205]
- Cacnb4 acts causally upstream of or within gamma-aminobutyric acid signaling pathway (occurs in nucleus reuniens) [PMID 7472490]
- Cacnb4 acts causally upstream of or within cellular response to leukemia inhibitory factor [PMID 20439489]
- Cacnb4 has protein binding; input Cacna1a [PMID 10328888]
- Cacnb4 has protein binding; input Cacna1b [PMID 10328888]
- Cacnb4 has voltage-gated calcium channel activity; occurs in cerebellum [PMID 9705268]
- Cacnb4 has voltage-gated calcium channel activity; occurs in forebrain [PMID 9705268]
- Cacnb4 has voltage-gated calcium channel activity; occurs in CNS neuron (sensu Vertebrata); occurs in thalamus [PMID 12151514]
Other statements:
- Cacnb4 (part of voltage-gated calcium channel complex (part of cerebellum)) [PMID 9705268]
- Cacnb4 (part of voltage-gated calcium channel complex (part of forebrain)) [PMID 9705268]
- Cacnb4 (part of voltage-gated calcium channel complex) [PMID 10328888]